Pathway figure: Evidence-driven experimental model of ABeta-tau synergy
Paper: The Amyloid-β Pathway in Alzheimer’s Disease. Harald Hampel, et al. Mol Psychiatry. 2021;26(10):5481-5503. PMC8758495, F5

Caption: Accumulation of neurofibrillary tangles made up of tau (red) and amyloid plaques composed of amyloid-β (blue) coincides in the neocortical areas in the brain of Alzheimer’s disease subjects supporting amyloid-β dependent tau propagation across neocortical regions. Inter-neuronal spreading of tau (bottom) is enhanced in AD brains with both plaques and tangle build-up. Adapted with permission from ref. [].
